MNXR134841: b-ketoacyl synthetase (Iso-C15:0)

Reaction: 5 malonyl-CoA (MNXM1106093) + 3-methylbutanoyl-CoA (MNXM1363975) + 10 NADPH (MNXM738702) = 5 CO2 (MNXM13) + fa3 (MNXM3272) + 10 NADP(+) (MNXM5) + 6 CoA (MNXM727276) + 4 H2O (WATER)
Not balanced or not checked.
Compounds:
- malonyl-CoA (MNXM1106093; chebi:57384), C24H33N7O19P3S, charge -5, SMILES CC(C)(COP(=O)([O-])OP(=O)([O-])OC[C@H]1O[C@@H](N2C=NC3=C2N=CN=C3N)[C@H](O)[C@@H]1OP(=O)([O-])[O-])[C@@H](O)C(=O)NCCC(=O)NCCSC(=O)CC(=O)[O-]
- 3-methylbutanoyl-CoA (MNXM1363975; chebi:57345), C26H40N7O17P3S, charge -4, SMILES CC(C)CC(=O)SCCNC(=O)CCNC(=O)[C@H](O)C(C)(C)COP(=O)([O-])OP(=O)([O-])OC[C@H]1O[C@@H](N2C=NC3=C2N=CN=C3N)[C@H](O)[C@@H]1OP(=O)([O-])[O-]
- NADPH (MNXM738702; chebi:57783), C21H26N7O17P3, charge -4, SMILES NC(=O)C1=CN([C@@H]2O[C@H](COP(=O)([O-])OP(=O)([O-])OC[C@H]3O[C@@H](N4C=NC5=C4N=CN=C5N)[C@H](OP(=O)([O-])[O-])[C@@H]3O)[C@@H](O)[C@H]2O)C=CC1
- CO2 (MNXM13; chebi:16526), CO2, charge 0, SMILES O=C=O
- fa3 (MNXM3272; seedM:cpd11436)
- NADP(+) (MNXM5; chebi:58349), C21H25N7O17P3, charge -3, SMILES NC(=O)C1=CC=C[N+]([C@@H]2O[C@H](COP(=O)([O-])OP(=O)([O-])OC[C@H]3O[C@@H](N4C=NC5=C4N=CN=C5N)[C@H](OP(=O)([O-])[O-])[C@@H]3O)[C@@H](O)[C@H]2O)=C1
- CoA (MNXM727276; chebi:57287), C21H32N7O16P3S, charge -4, SMILES CC(C)(COP(=O)([O-])OP(=O)([O-])OC[C@H]1O[C@@H](N2C=NC3=C2N=CN=C3N)[C@H](O)[C@@H]1OP(=O)([O-])[O-])[C@@H](O)C(=O)NCCC(=O)NCCS
- H2O (WATER; mnx:WATER), H2O, charge 0, SMILES [H]O[H]

The same reaction in each source database:
- ModelSEED rxn05278 (b-ketoacyl synthetase (Iso-C15:0); KAS3): 10 NADPH + 14 H+ + 5 Malonyl-CoA + Isovaleryl-CoA = 4 H2O + 10 NADP + 6 CoA + 5 CO2 + fa3
